# disease resistance protein
KEGG ortholog K13446
Symbol: CF9

[Pathways]
- Plant-pathogen interaction (map04626)

[References]
- Jones DA et al. Isolation of the tomato Cf-9 gene for resistance to Cladosporium fulvum by transposon tagging. Science 266:789-93 (1994) PMID:7973631
